mRNA vaccines immunogenicity
Technological breakthroughs and advancements in the application of mRNA vaccines: a comprehensive exploration and future prospects. Zhimeng Wei, et al. Front Immunol. 2025;16(NA). PMC11913674, F1

mRNA vaccines immunogenicity. The mRNA delivered in mRNA vaccines enters cells through endocytosis and is subsequently released from endosome into the cytoplasm, where ribosomes translate it into proteins. The proteins are degraded into peptides by proteasomes and presented on the cell surface as antigens by MHC-I. These antigens bind to T-cell receptors (TCRs), activating CD8+ T cells, which secrete perforins and granzymes to kill infected cells. Proteins secreted extracellularly are phagocytosed by APCs and degraded into peptides within lysosomes. These peptides are then presented on the cell surface by MHC-II for recognition by CD4+ T cells. CD4+ T cells can not only activate cellular immune responses by secreting cytokines but also induce humoral immune responses by activating B cells. ssRNA in mRNA vaccines binds to Toll-like receptor (TLR) 7/8 within endosomes, while dsRNA interacts with TLR3, Retinoic acid-inducible gene I (RIG-I), and Melanoma Differentiation-Associated protein 5 (MDA-5). These interactions induce the production of pro-inflammatory cytokines and type I IFN (IFN-I), thereby activating antiviral innate immune responses, through which mRNA exhibits a self-adjuvant effect. Additionally, dsRNA also can activate PKR and OAS. IFN-I binds to Interferon-α/β Receptor (IFNAR) and trigger the JAK-STAT signaling pathway, inducing the expression of PKR and OAS, thereby exerting a negative regulatory effect on the immune response. Green arrow: cellular immunity, black arrow: homoral immunity, red arrow: self-adjuvant effect, blue arrow: negative immune effect. TCR, T-cell receptor; BCR, B-cell receptor; MHC, Major Histocompatibility Complex; APC, antigen-presenting cell; ADCC, antibody-dependent cellular cytotoxicity; RNase L, Ribonuclease L; eIF2, eukaryotic translation initiation factor 2; dsRNA, Double-stranded RNA; ssRNA, Single-stranded RNA; TBK-1, TANK-binding kinase 1; IKKϵ, IκB kinase ϵ; IFN, interferon; IRF, IFN regulatory factor; MyD88, Myeloid Differentiation Primary Response 88; ER, Endoplasmic Reticulum

Automatic matches of the figure's words to Homo sapiens gene names (unchecked): APC, CD4, BCR, TLR3, RIGI, MAVS, TLR7, TLR8, MYD88, TBK1, RNASEL, IRF7, IRF3
